Galactose metabolism in Actinobacillus pleuropneumoniae serotype 7 (strain AP76)

Class: Carbohydrate metabolism

Member: Galactokinase, gene galK (APP7_1048), UniProt B3H1M3, EC 2.7.1.6
  alpha-D-galactose + ATP = alpha-D-galactose 1-phosphate + ADP + H(+) [RHEA:13553]
  Location: Cytoplasm
  Evidence for the pathway: by sequence model
